NrdR regulon
Bifidobacterium breve DSM 20213, RegPrecise 3

Biological process: Deoxyribonucleotide biosynthesis
Effector: Deoxyribonucleotides
Regulator family: NrdR
Regulator locus tag: BIFBRE_01802
Regulog: NrdR - Bifidobacteriaceae
Regulator type: Transcription factor
Regulation mode: repressor
Size: 6 genes in 2 operons
Method: comparative genomics reconstruction; positions are relative to the first gene's start codon

Regulated operons:
Operon nrdH-nrdI-nrdE-nrdF
  Sites: CCACTATATCTAGGTT at -75 (score 4.5); CCACTACATATAGTGC at -43 (score 5.2)
  nrdH (BIFBRE_00660): Glutaredoxin-like protein NrdH, required for reduction of Ribonucleotide reductase class Ib
  nrdI (BIFBRE_00659): Ribonucleotide reduction protein NrdI
  nrdE (BIFBRE_00658): Ribonucleotide reductase of class Ib (aerobic), alpha subunit (EC 1.17.4.1)
  nrdF (BIFBRE_00657): Ribonucleotide reductase of class Ib (aerobic), beta subunit (EC 1.17.4.1)
Operon nrdD-nrdG
  Sites: CCACTATAAATAGTTC at -174 (score 3.9); ACACTAGATATAGGGG at -142 (score 5.1)
  nrdD (BIFBRE_00457): Ribonucleotide reductase of class III (anaerobic), large subunit (EC 1.17.4.2)
  nrdG (BIFBRE_00458): Ribonucleotide reductase of class III (anaerobic), activating protein (EC 1.97.1.4)
